Icos: innate immunity interactions
Curated in InnateDB. Organism: Mus musculus.

- Foxp3 interacts with Icos (physical association; Icos dna). chromatin immunoprecipitation assays, regulatory T cell, PMID 19182775
- Icos interacts with Rc3h1 (physical association; Icos rna). anti bait coimmunoprecipitation, T-helper 1 cell, embryonic stem cell, PMID 20639877; electrophoretic mobility shift assay, PMID 20412057; surface plasmon resonance, PMID 20412057
- Icosl interacts with Icos (physical association; Icos rna). imaging technique, fibroblast, kidney, PMID 10617205
- Irf4 interacts with Icos (physical association; Icos dna). chromatin immunoprecipitation assays, regulatory T cell, PMID 19182775
- Stat4 interacts with Icos (transcriptional regulation; Icos dna). chromatin immunoprecipitation array, CD4-positive helper T cell, PMID 19710469